MNXR182020: quinone reductase

Reaction: NADH + 2-methoxy-5-methyl-6-all-trans-hexaprenyl-1,4-benzoquinone + H(+) = 5-methoxy-2-methyl-3-(all-trans-hexaprenyl)benzene-1,4-diol + NAD(+)
Mass and charge balanced.
EC numbers: 1.6.5.2 (NAD(P)H dehydrogenase (quinone))

The same reaction in each source database:
- ModelSEED rxn36780 (quinone reductase; DT-diaphorase; NAD(P)H dehydrogenase; NAD(P)H dehydrogenase (quinone); NAD(P)H menadione reductase; NAD(P)H-quinone dehydrogenase; NAD(P)H-quinone oxidoreductase; NAD(P)H2 dehydrogenase (quinone); NAD(P)H: (quinone-acceptor)oxidoreductase; NAD(P)H: menadione oxidoreductase; NAD(P)H:(quinone-acceptor) oxidoreductase; NAD(P)H:quinone oxidoreductase; NADH-menadione reductase; NQO1; NQOR-RXN.c.metaexp.2-HEXAPRENYL-3-METHYL-6-METHOXY-14-BENZ_CPD-11656_NAD_NADH; QR1; dehydrogenase, reduced nicotinamide adenine dinucleotide (phosphate, quinone); diaphorase; flavoprotein NAD(P)H-quinone reductase; menadione oxidoreductase; menadione reductase; naphthoquinone reductase; p-benzoquinone reductase; phylloquinone reductase; reduced NAD(P)H dehydrogenase; reduced nicotinamide-adenine dinucleotide (phosphate) dehydrogenase; viologen accepting pyridine nucleotide oxidoreductase; vitamin K reductase; vitamin-K reductase): NADH + H+ + 2-Hexaprenyl-3-methyl-6-methoxy-1,4-benzoquinone = NAD + 2-hexaprenyl-3-methyl-6-methoxy-1,4-benzoquinol
- ModelSEED rxn36853 (quinone reductase; DT-diaphorase; NAD(P)H dehydrogenase; NAD(P)H dehydrogenase (quinone); NAD(P)H menadione reductase; NAD(P)H-quinone dehydrogenase; NAD(P)H-quinone oxidoreductase; NAD(P)H2 dehydrogenase (quinone); NAD(P)H: (quinone-acceptor)oxidoreductase; NAD(P)H: menadione oxidoreductase; NAD(P)H:(quinone-acceptor) oxidoreductase; NAD(P)H:quinone oxidoreductase; NADH-menadione reductase; NQO1; NQOR-RXN.d.metaexp.2-HEXAPRENYL-3-METHYL-6-METHOXY-14-BENZ_CPD-11656_NAD_NADH; QR1; dehydrogenase, reduced nicotinamide adenine dinucleotide (phosphate, quinone); diaphorase; flavoprotein NAD(P)H-quinone reductase; menadione oxidoreductase; menadione reductase; naphthoquinone reductase; p-benzoquinone reductase; phylloquinone reductase; reduced NAD(P)H dehydrogenase; reduced nicotinamide-adenine dinucleotide (phosphate) dehydrogenase; viologen accepting pyridine nucleotide oxidoreductase; vitamin K reductase; vitamin-K reductase): NADH + H+ + 2-Hexaprenyl-3-methyl-6-methoxy-1,4-benzoquinone = NAD + 2-hexaprenyl-3-methyl-6-methoxy-1,4-benzoquinol
